Organism: Homo sapiens

Regulation collected from pathway and interaction resources:
- AR (Androgen receptor) regulates transcription of [this gene product] [HTRIdb; PMID 20610535]
- CHD4 (ATP-dependent chromatin remodeler CHD4) represses transcription of [this gene product] [IntAct; PMID 26859351]
- E2F4 (Transcription factor E2F4) regulates transcription of [this gene product] [HTRIdb; PMID 17531812]
- FOXP3 (Forkhead box protein P3) regulates transcription of [this gene product] [HTRIdb; PMID 20554955]

Intercellular roles and location: intracellular, receptor, transmembrane

Target: KCTD16
Identifier: Q68DU8
Protein name: BTB/POZ domain-containing protein KCTD16